Organism: Homo sapiens
Source: PhosphoSitePlus regulatory sites

Modified sites with a known effect (1):
- T1023 phosphorylation: TEHNPTFtRLVEESK | function: intracellular localization | process: signaling pathway regulation | note: regulates the Hh pathway | PMID 38096226

Protein: ULK4 (unc-51 like kinase 4)
Protein type: EC 2.7.11.1; KINASE; Kinase, protein; Protein kinase, Other; Protein kinase, Ser/Thr (non-receptor)
UniProt: Q96C45
